# TPP - Pasteurellales

Organism: Pasteurellales
Source: RegPrecise 3
Regulator type: RNA regulatory element
Genomes: Haemophilus influenzae Rd KW20 (11 genes); Mannheimia succiniciproducens MBEL55E (5 genes); Haemophilus somnus 2336 (3 genes); Haemophilus ducreyi 35000HP (1 genes); Pasteurella multocida subsp. multocida str. Pm70 (7 genes); Actinobacillus succinogenes 130Z (7 genes); Actinobacillus pleuropneumoniae serovar 7 str. AP76 (15 genes); Haemophilus parasuis SH0165 (4 genes); Aggregatibacter aphrophilus NJ8700 (6 genes)

Regulated gene orthologs, most conserved first:
- thiB (Thiamin ABC transporter, substrate-binding component): 9 of 9 genomes (HI1019, MS1526, HSM_1488, HD0601, PM0376, Asuc_1129, APP7_0176, HAPS_1254, NT05HA_0533)
- thiP (Thiamin ABC transporter, transmembrane component): 6 of 9 genomes (HI1020, MS1525, HSM_1487, PM0377, Asuc_1130, NT05HA_0534)
- thiQ (Thiamin ABC transporter, ATPase component): 6 of 9 genomes (HI1021, MS1524, HSM_1486, PM0378, Asuc_1131, NT05HA_0535)
- thiD (Phosphomethylpyrimidine kinase (EC 2.7.4.7)): 6 of 9 genomes (HI0416, MS0677, Asuc_1507, APP7_0580, HAPS_1840, NT05HA_0532)
- thiE (Thiamin-phosphate pyrophosphorylase (EC 2.5.1.3)): 5 of 9 genomes (HI0417, Asuc_1508, APP7_0582, HAPS_1839, NT05HA_1780)
- thiM (Hydroxyethylthiazole kinase (EC 2.7.1.50)): 3 of 9 genomes (HI0415, Asuc_1506, HAPS_1841)
- thiZ (Hydroxymethylpyrimidine ABC transporter, ATPase component): 3 of 9 genomes (HI0354, PM1266, APP7_0569)
- thiX (Hydroxymethylpyrimidine ABC transporter, transmembrane component): 3 of 9 genomes (HI0355, PM1265, APP7_0570)
- thiY (Hydroxymethylpyrimidine ABC transporter, substrate-binding component): 3 of 9 genomes (HI0357, PM1263, APP7_0578)
- tenA (Thiaminase II (EC 3.5.99.2)): 3 of 9 genomes (HI0358, PM1264, APP7_0577)
- afuA (ABC transporter substrate-binding protein): 3 of 9 genomes (MS1370, Asuc_1267, NT05HA_1226)
- thiU (Predicted thiazole transporter ThiU): 1 of 9 genomes (HI0418)
- thiF (predicted dinucleotide-utilizing enzyme involved in molybdopterin and thiamine biosynthesis): 1 of 9 genomes (APP7_0571)
- thiS (thiamine biosynthesis protein ThiS): 1 of 9 genomes (APP7_0573)
- thiG (Thiazole biosynthesis protein thiG): 1 of 9 genomes (APP7_0574)
- thiH (thiazole biosynthesis protein ThiH): 1 of 9 genomes (APP7_0576)

Biological process: Thiamine biosynthesis
Effector: Thiamine pyrophosphate
Regulator family: RF00059
